The Oncogenic Action of Fumarate
Source: PathBank, through Pathway Commons. Organism: Homo sapiens.
Genes (29): ACO1, ACO2, CS, DHTKD1, DLAT, DLD, DLST, EGLN1, EGLN2, EGLN3, FH, IDH1, IDH2, IDH3A, IDH3B, IDH3G, MDH1, MPC1, P4HA3, PC, PDHA1, PDHB, SDHA, SDHB, SDHC, SDHD, SLC25A10, SUCLG1, SUCLG2
Small molecules (27): (S)-malic acid; 2-hydroxyglutaric acid; 2-oxoglutaric acid; ADP; ATP; Coenzyme A; FAD; FADH2; L-proline; NAD(+); NADH; QH2; acetyl-CoA; cis-aconitic acid; citric acid; coenzyme Q10; fumaric acid; hydrogencarbonate; hydron; isocitric acid; malic acid; oxaloacetic acid; phosphate(3-); pyruvic acid; succinic acid; succinyl-CoA; trans-4-hydroxy-L-proline
The pairs below are inferred automatically from reactions and complexes. Any citations are for those, not for the pair itself.

Binary relations derived from the pathway's reactions:
- ACO1 catalyses a step that precedes the step catalysed by IDH1 [PMID 1946430, 2172968, 8041788, 8087205, 9866202, 10419470 and 8 more]; IDH2 [PMID 11969, 2172968, 8087205, 8187868, 9866202, 12234803 and 1 more]; IDH3A, IDH3B, IDH3G.
- ACO2 catalyses a step that precedes the step catalysed by ACO1; IDH1 [PMID 8087205, 9630632, 9866202, 15173171, 16489927]; IDH2 [PMID 11969, 1052766, 1946331, 8087205, 8187868, 9630632 and 13 more]; IDH3A, IDH3B, IDH3G [PMID 1052766, 1946331, 4336621, 10419470, 10601238, 14555658 and 8 more].
- CS catalyses a step that precedes the step catalysed by ACO1 [PMID 106132, 1946430]; ACO2 [PMID 106132, 1052766, 1946331, 6824331, 9630632, 9792662 and 10 more]; DHTKD1 [PMID 2188967, 6824331, 9727038, 9792662, 9809442, 11752427 and 4 more]; DLAT [PMID 3174635, 6824331, 9045657, 9792662, 9809442, 16049940 and 3 more]; DLD [PMID 106132, 1429740, 1542694, 2188967, 2914958, 3174635 and 24 more]; DLST [PMID 106132, 1542694, 2188967, 6824331, 8076640, 9727038 and 12 more]; PDHA1, PDHB [PMID 3174635, 6824331, 9045657, 9792662, 9809442, 9933076 and 7 more]; SUCLG1, SUCLG2 [PMID 9765291, 9933076, 13783048, 16006620].
- DHTKD1 catalyses a step that precedes the step catalysed by SUCLG1, SUCLG2.
- DLAT catalyses a step that precedes the step catalysed by CS [PMID 3174635, 6824331, 9045657, 9792662, 9809442, 16049940 and 3 more].
- DLD catalyses a step that precedes the step catalysed by CS [PMID 3174635, 6824331, 9045657, 9792662, 9809442, 9933076 and 7 more]; SUCLG1 [PMID 1542694, 8076640, 9765290, 9765291, 10727444, 11477096 and 8 more]; SUCLG2 [PMID 1542694, 8076640, 9765290, 9765291, 10727444, 11477096 and 7 more].
- DLST catalyses a step that precedes the step catalysed by SUCLG1 [PMID 1542694, 8076640, 9765290, 9765291, 10727444, 11477096 and 8 more]; SUCLG2 [PMID 1542694, 8076640, 9765290, 9765291, 10727444, 11477096 and 7 more].
- FH catalyses a step that precedes the step catalysed by MDH1 [PMID 409634, 6625603, 9933076, 15565635]; SDHA, SDHB, SDHC, SDHD [PMID 6945861, 16774737, 17111171, 17111172].
- IDH1 catalyses a step that precedes the step catalysed by ACO2 [PMID 8087205, 9866202, 16489927]; IDH2 [PMID 8187868, 9866202, 10521434, 12234803, 16489927].
- IDH2 catalyses a step that precedes the step catalysed by ACO1 [PMID 8087205, 8187868, 9866202, 12234803, 16489927]; ACO2 [PMID 8087205, 8187868, 9866202, 10419470, 12234803, 16489927 and 2 more].
- Each of IDH3A, IDH3B, IDH3G catalyses a step that precedes the step catalysed by DHTKD1; DLD, DLST [PMID 1542694, 4336621, 10601238, 11477096, 14555658, 16737955 and 8 more].
- MDH1 catalyses a step that precedes the step catalysed by CS; FH [PMID 9933076, 15565635].
- MPC1 catalyses a step that precedes the step catalysed by DLAT, DLD, PDHA1, PDHB [PMID 4822737, 11945601, 12651851, 21908116, 22628558, 25748677 and 5 more]; PC [PMID 4822737, 4826475, 9585002, 9597748, 10229653, 11945601 and 14 more].
- PC catalyses a step that precedes the step catalysed by CS [PMID 106132, 4826475, 6548474, 6824331, 9585002, 9597748 and 13 more]; MDH1.
- Each of PDHA1, PDHB catalyses a step that precedes the step catalysed by CS [PMID 3174635, 6824331, 9045657, 9792662, 9809442, 9933076 and 7 more].
- Each of SDHA, SDHB, SDHC, SDHD catalyses a step that precedes the step catalysed by FH [PMID 6945861, 8200987, 8682198, 14249115, 14946179, 15652751 and 15 more]; SLC25A10 [PMID 3587497, 4441366, 6945861, 14598172]; SUCLG1, SUCLG2 [PMID 6945861, 9765291].
- SUCLG1 catalyses a step that precedes the step catalysed by DHTKD1 [PMID 2188967, 9727038, 9765290, 9765291, 10727444, 11752427 and 6 more]; DLAT [PMID 3174635, 9045657, 9765290, 9765291, 10727444, 13181903 and 5 more]; DLD [PMID 1429740, 1542694, 2188967, 2914958, 3174635, 7918575 and 23 more]; DLST [PMID 1542694, 2188967, 8076640, 9727038, 9765290, 9765291 and 13 more]; PDHA1, PDHB [PMID 3174635, 9045657, 9765290, 9765291, 10727444, 12372595 and 8 more]; SDHA, SDHB, SDHC, SDHD [PMID 6945861, 8682198, 9765290, 9765291, 10727444, 13181903 and 17 more].
- SUCLG2 catalyses a step that precedes the step catalysed by DHTKD1 [PMID 2188967, 9727038, 9765290, 9765291, 10727444, 11752427 and 5 more]; DLAT [PMID 3174635, 9045657, 9765290, 9765291, 10727444, 13181903 and 4 more]; DLD [PMID 1429740, 1542694, 2188967, 2914958, 3174635, 7918575 and 22 more]; DLST [PMID 1542694, 2188967, 8076640, 9727038, 9765290, 9765291 and 12 more]; PDHA1, PDHB [PMID 3174635, 9045657, 9765290, 9765291, 10727444, 12372595 and 7 more]; SDHA, SDHB, SDHC, SDHD [PMID 6945861, 8682198, 9765290, 9765291, 10727444, 13181903 and 16 more].
- Each of QH2, FADH2 is consumed under control of SDHA, SDHB, SDHC, SDHD.
- Coenzyme A is consumed under control of DHTKD1, DLAT, DLD, DLST, PDHA1, PDHB, SUCLG1, SUCLG2.
- acetyl-CoA is consumed under control of CS.
- Each of hydron, NAD(+), NADH, (S)-malic acid is consumed under control of MDH1.
- succinyl-CoA is consumed under control of SUCLG1, SUCLG2.
- ATP is consumed under control of PC.
- succinic acid is consumed under control of SDHA, SDHB, SDHC, SDHD, SUCLG1, SUCLG2.
- FAD is consumed under control of SDHA, SDHB, SDHC, SDHD [PMID 6945861].
- L-proline is consumed under control of EGLN1, EGLN2, EGLN3, P4HA3.
- hydrogencarbonate is consumed under control of PC [PMID 4826475, 6548474, 9585002, 9597748, 10229653, 12437512 and 4 more].
- fumaric acid is consumed under control of FH, SDHA, SDHB, SDHC, SDHD.
- oxaloacetic acid is consumed under control of CS, MDH1.
- citric acid is consumed under control of ACO1 [PMID 1946430, 8041788, 16407072, 25550467]; ACO2.
- isocitric acid is consumed under control of ACO2, IDH1, IDH2, IDH3A, IDH3B, IDH3G.
- 2-oxoglutaric acid is consumed under control of DHTKD1, DLD, DLST, EGLN1, EGLN2, EGLN3, IDH1, P4HA3.
- cis-aconitic acid is consumed under control of ACO2.
- pyruvic acid is consumed under control of DLAT, DLD, PC, PDHA1, PDHB.
- coenzyme Q10 is consumed under control of SDHA, SDHB, SDHC, SDHD [PMID 8682198, 14249115, 14946179, 15652751, 15987702, 16143825 and 7 more].
- Each of QH2, FADH2 is used to produce FAD, coenzyme Q10, succinic acid.
- Coenzyme A is used to produce acetyl-CoA, succinyl-CoA.
- acetyl-CoA is used to produce Coenzyme A, citric acid.
- Each of hydron, NADH is used to produce (S)-malic acid, NAD(+).
- succinyl-CoA is used to produce Coenzyme A, succinic acid.
- Each of ATP, hydrogencarbonate is used to produce ADP, oxaloacetic acid, phosphate(3-).
- succinic acid is used to produce FADH2, QH2, fumaric acid, succinyl-CoA.
- Each of NAD(+), (S)-malic acid is used to produce NADH, hydron, oxaloacetic acid.
- Each of FAD, coenzyme Q10 is used to produce FADH2, QH2, fumaric acid.
- L-proline is used to produce succinic acid; trans-4-hydroxy-L-proline [PMID 2543975, 3034602, 12714038].
- fumaric acid is used to produce FAD, coenzyme Q10, malic acid, succinic acid.
- oxaloacetic acid is used to produce (S)-malic acid, Coenzyme A, NAD(+), citric acid.
- citric acid is used to produce cis-aconitic acid, isocitric acid.
- isocitric acid is used to produce 2-oxoglutaric acid, cis-aconitic acid.
- 2-oxoglutaric acid is used to produce 2-hydroxyglutaric acid, isocitric acid, succinic acid, succinyl-CoA, trans-4-hydroxy-L-proline.
- cis-aconitic acid is used to produce citric acid, isocitric acid.
- pyruvic acid is used to produce ADP, acetyl-CoA, oxaloacetic acid, phosphate(3-).
- ACO1 controls production of isocitric acid.
- ACO2 controls production of cis-aconitic acid, citric acid, isocitric acid.
- CS controls production of Coenzyme A, citric acid.
- Each of DHTKD1, DLST controls production of succinyl-CoA.
- Each of DLAT, PDHA1, PDHB controls production of acetyl-CoA.
- DLD controls production of acetyl-CoA, succinyl-CoA.
- Each of EGLN1, EGLN2, EGLN3, P4HA3 controls production of succinic acid, trans-4-hydroxy-L-proline.
- FH controls production of malic acid.
- IDH1 controls production of 2-oxoglutaric acid, isocitric acid.
- Each of IDH2, IDH3A, IDH3B, IDH3G controls production of 2-oxoglutaric acid.
- MDH1 controls production of (S)-malic acid, NAD(+), NADH, hydron, oxaloacetic acid.
- PC controls production of ADP, oxaloacetic acid, phosphate(3-).
- Each of SDHA, SDHB, SDHC, SDHD controls production of FADH2, QH2, coenzyme Q10, fumaric acid, succinic acid; FAD [PMID 6945861].
- Each of SUCLG1, SUCLG2 controls production of Coenzyme A, succinic acid, succinyl-CoA.
- QH2 reacts with FADH2, fumaric acid.
- Coenzyme A reacts with 2-oxoglutaric acid, pyruvic acid, succinic acid.
- Each of acetyl-CoA, NADH reacts with oxaloacetic acid.
- hydron reacts with NADH, oxaloacetic acid.
- succinyl-CoA reacts with phosphate(3-).
- ATP reacts with hydrogencarbonate, pyruvic acid.
- succinic acid reacts with FAD, coenzyme Q10.
- NAD(+) reacts with (S)-malic acid.
- FAD reacts with coenzyme Q10.
- L-proline reacts with 2-oxoglutaric acid.
- hydrogencarbonate reacts with pyruvic acid.
- FADH2 reacts with fumaric acid.
- MPC1 controls transport of the chemical pyruvic acid.
- SLC25A10 controls transport of the chemical fumaric acid.
- Found in complexes with one another: DLAT, DLD, PDHA1, PDHB [PMID 11752427, 11795479, 14681455, 16436377, 19081061, 19240034 and 2 more].
- Found in complexes with one another: DHTKD1, DLD, DLST [PMID 29211711].
- Found in complexes with one another: SDHA, SDHB, SDHC, SDHD [PMID 11803021, 14681455, 30030361].
- Found in complexes with one another: EGLN1, EGLN2, EGLN3.
- Found in complexes with one another: IDH3A, IDH3B, IDH3G [PMID 14555658, 14681455, 28098230, 28139779].
- Found in complexes with one another: SUCLG1, SUCLG2 [PMID 14681455, 15234968, 32627745].